Pathway figure: The Hippo pathway as a target of the Drosophila DRE/DREF transcriptional regulatory pathway
Paper: The Hippo pathway as a target of the Drosophila DRE/DREF transcriptional regulatory pathway. Nicole Vo, et al. Sci Rep. 2014;4:7196. PMC4244634, F11
Possible Drosophila melanogaster genes, matched automatically to the figure's text: Dref, hpo, p53, yki

Caption: DREF binds to DRE in the hpo promoter region which activates hpo gene transcription. DREF upregulates both JNK and p53 pathways to induce apoptosis. Activation of the Hippo pathway by DREF inactivates Yorkie to further enhance apoptosis.
